Ortholog: uncharacterized protein
KEGG ortholog K09145
